# Glutathione synthetase deficiency
KEGG disease H02312
Category: Inherited metabolic disorder

Glutathione synthetase deficiency (GSD) is a rare autosomal recessive disorder. The clinical phenotype varies widely, and nearly 30 different mutations in the GSS gene have been identified. In severe form, it is characterized by massive urinary excretion of 5-oxoproline, metabolic acidosis, haemolytic anaemia and central nervous system damage. A milder form, which is only associated with haemolytic anaemia, has also been reported.

[Genes]
  GSS (glutathione synthetase)

[Pathways]
  Glutathione metabolism (hsa00480)
  Ferroptosis (hsa04216)

[Networks]
  Glutathione biosynthesis (nt06026)
  Ferroptosis (nt06525)

[Parent group]
  Anemia due to disorders of glutathione metabolism

[Classification]
  Human diseases in ICD-11 classification > 05 Endocrine, nutritional or metabolic diseases > Metabolic disorders > Inborn errors of metabolism > 5C50  Inborn errors of amino acid or other organic acid metabolism
  Pathway-based classification of diseases > Amino acid metabolism > nt06026  Glutathione biosynthesis
  Pathway-based classification of diseases > Cellular process > nt06525  Ferroptosis

[Cross-references]
  ICD-11: 5C50.Y
  MeSH: C536835
  OMIM: 266130

[References]
  Njalsson R. Glutathione synthetase deficiency. Cell Mol Life Sci 62:1938-45 (2005) doi:10.1007/s00018-005-5163-7
  Shi ZZ et al. Mutations in the glutathione synthetase gene cause 5-oxoprolinuria. Nat Genet 14:361-5 (1996) PMID:8896573 [GSS]
